# Eletriptan hydrobromide monohydrate
KEGG drug D11617

[Properties]
- Formula: C22H26N2O2S. HBr. H2O
- Exact mass: 480.1082
- Mol weight: 481.45

[Efficacy]
- Antimigraine, Vasoconstrictor, Serotonin receptor agonist

[Targets]
- HTR1B
- HTR1D

[Pathways of the targets]
- Neuroactive ligand-receptor interaction (hsa04080)
- Serotonergic synapse (hsa04726)

[Metabolism]
- Enzyme: CYP3A4

[Class]
- Analgesic
- DG01484  5-HT1B-receptor agonist
- DG01485  5-HT1D-receptor agonist
- DG01518  5-HT1B/1D-receptor agonist
- DG01943  Triptan
- Metabolizing enzyme substrate
- DG01633  CYP3A/CYP3A4 substrate
- DG02913  CYP3A4 substrate

[Classification]
- Anatomical Therapeutic Chemical (ATC) classification > N NERVOUS SYSTEM > N02 ANALGESICS > N02C ANTIMIGRAINE PREPARATIONS > N02CC Selective serotonin (5HT1) agonists > N02CC06 Eletriptan
- Drug groups > Analgesic > DG01484  5-HT1B-receptor agonist > DG00840  Eletriptan
- Drug groups > Analgesic > DG01485  5-HT1D-receptor agonist > DG00840  Eletriptan
- Drug groups > Analgesic > DG01518  5-HT1B/1D-receptor agonist > DG00840  Eletriptan
- Drug groups > Analgesic > DG01943  Triptan > DG00840  Eletriptan
- Drug groups > Metabolizing enzyme substrate > DG01633  CYP3A/CYP3A4 substrate > DG02913  CYP3A4 substrate > DG00840  Eletriptan
- Target-based classification of drugs > G Protein-coupled receptors > Rhodopsin family > Serotonin > HTR1B
- Target-based classification of drugs > G Protein-coupled receptors > Rhodopsin family > Serotonin > HTR1D
- Drug metabolizing enzymes and transporters [br08309.html] > Drug metabolizing enzymes

[Comment]
- Acute treatment of migraine
- ATC code: N02CC06
- Chemical structure group: DG00840
- Product (DG00840): D01973<JP/US>

[Cross-references]
- CAS: 273211-28-2
- PubChem: 405226484
